Caption: Cytokine signaling through the JAK-STAT pathway. Adapted from “Cytokine signaling through the JAK-STAT pathway,” by BioRender.com (2020). Retrieved from https://app.Biorender.com/biorender-templates.
Paper: Systematic Review on the Efficacy and Safety of Oral Janus Kinase Inhibitors for the Treatment of Atopic Dermatitis. Michelle Le, et al. Front Med (Lausanne). 2021;8:682547. PMC8440866, F1
Pathway figure: Systematic Review on the Efficacy and Safety of Oral Janus Kinase Inhibitors for the Treatment of Atopic Dermatitis
